mmgA to mmgF operon
Bacillus subtilis 168, SubtiWiki

Genes in order:
1. mmgA (BSU_24170): degradative acetoacetyl-CoA thiolase
2. mmgB (BSU_24160): 3-hydroxyacyl-CoA dehydrogenase (acetoacetyl-CoA)
3. mmgC (BSU_24150): acyl-CoA dehydrogenase
4. mmgD (BSU_24140): 2-methylcitrate synthase
5. mmgE (BSU_24130): 2-methylcitrate dehydratase
6. mmgF (BSU_24120): methylisocitrate lyase

Repressed by: ccpA
Sigma factor: sigE
